Ctf2 (MGI:MGI:2684607)
GO-CAM causal activity model. Organism: Mus musculus.

Annotated activities:
- Ctf2 has ciliary neurotrophic factor receptor binding; input Cntfr [physical interaction: PMID 15051883]
- Ctf2 has leukemia inhibitory factor receptor binding; input Lifr [physical interaction: PMID 15051883]
- Ctf2 acts causally upstream of or within positive regulation of cell population proliferation [genetic interaction: PMID 15051883]
Other statements:
- neuroblast (sensu Vertebrata)